Triosephosphate isomerase (UniProt P85814, HMDBP13021); also called TIM, Triose-phosphate isomerase

Organism: Platanus orientalis
EC: 5.3.1.1
Domains: TIM (PF00121)

Reactions
Glyceraldehyde 3-phosphate = Dihydroxyacetone phosphate (experimental data; R01015)

Pathways
gluconeogenesis; glycolysis

Gene Ontology
Biological process: gluconeogenesis; glycolysis
Molecular function: triose-phosphate isomerase activity